RHEA:36247: trans-anol O-methyltransferase

Enzyme classification: EC 2.1.1.279, trans-anol O-methyltransferase
Equation: (E)-anol + S-adenosyl-L-methionine = (E)-anethole + S-adenosyl-L-homocysteine + H(+)
Left side:
- (E)-anol [trans-anol]: CHEBI:73343; formula C9H10O, charge 0; SMILES C/C=C/c1ccc(O)cc1
- S-adenosyl-L-methionine [S-adenosyl-L-methionine zwitterion]: CHEBI:59789; formula C15H23N6O5S, charge 1; SMILES C[S+](CC[C@H]([NH3+])C(=O)[O-])C[C@H]1O[C@@H](n2cnc3c(N)ncnc32)[C@H](O)[C@@H]1O
Right side:
- (E)-anethole [trans-anethole]: CHEBI:35616; formula C10H12O, charge 0; SMILES C/C=C/c1ccc(OC)cc1
- S-adenosyl-L-homocysteine [S-adenosyl-L-homocysteine zwitterion]: CHEBI:57856; formula C14H20N6O5S, charge 0; SMILES Nc1ncnc2c1ncn2[C@@H]1O[C@H](CSCC[C@H]([NH3+])C(=O)[O-])[C@@H](O)[C@H]1O
- H(+) [hydron]: CHEBI:15378; formula H, charge 1; SMILES [H+]
Reaction SMILES (left to right): C/C=C/C1=CC=C(O)C=C1.C[S+](CC[C@H]([NH3+])C(=O)[O-])C[C@H]1O[C@@H](N2C=NC3=C2N=CN=C3N)[C@H](O)[C@@H]1O>>C/C=C/C1=CC=C(OC)C=C1.NC1=NC=NC2=C1N=CN2[C@@H]1O[C@H](CSCC[C@H]([NH3+])C(=O)[O-])[C@@H](O)[C@H]1O.[H+]
Status: approved, chemically balanced.
Cross-references: MetaCyc RXN-9312; KEGG R10252

Enzymes curated in Swiss-Prot (2 proteins, 2 organisms):
- Acorus calamus (Sweet flag): OMT1, Resveratrol 4'-O-methyltransferase (A0A5A4PXL6; physiological direction left-to-right; experimental; PMID:30471982)
- Pimpinella anisum (Anise) (Anisum vulgare): AIMT1, Trans-anol O-methyltransferase 1 (B8RCD3; experimental; PMID:18987218)

Literature: PMID:18987218, PMID:30471982
